Drug: Dalantercept (USAN)
KEGG drug D10106

## Properties
Formula: H3206H4960N904O976S38
Exact mass: 37714.6535
Mol weight: 37727.30
Type: Peptide
Sequence: DPVKPSRGPL VTCTCESPHC KGPTCRGAWC TVVLVREEGR HPQEERGCGN LHRELCRGRP TEFVNHYCCD SHLCNHNVSL VLEATQPPSE QPGTDGQLAT GGGTHTCPPC PAPEALGAPS VFLFPPKPKD TLMISRTPEV TCVVVDVSHE DPEVKFNWYV DGVEVHNAKT KPREEQYNST YRVVSVLTVL HQDWLNGKEY KCKVSNKALP VPIEKTISKA KGQPREPQVY TLPPSREEMT KNQVSLTCLV KGFYPSDIAV EWESNGQPEN NYKTTPPVLD SDGPFFLYSK LTVDKSRWQQ GNVFSCSVMH EALHNHYTQK SLSLSPGK (Disulfide bridge: 13-30, 15-20, 25-48, 56-68, 69-74, 107-107', 110-110', 1442-202, 248-306, 13'-30', 15'-20', 25'-48', 56'-68', 69'-74', 142'-202', 248'-306')

## Efficacy
Antineoplastic, Angiogenesis inhibitor

## Targets
ACVRL1

## Classification
Target-based classification of drugs > Protein kinases > Receptor serine/threonine kinases (RSTK) > TGFBR1 family > ACVRL1

## Comment
ALK1-Fc fusion protein

## Cross-references
CAS: 1186210-24-1
PubChem: 135626824
